A drug

Properties
* Formula: C1321H1995N339O396S9
* Exact mass: 29231.3879
* Mol weight: 29249.61

Efficacy
* Mucolytic

Diseases
* Cystic fibrosis

Name of this drug: Dornase alfa (USAN/INN)
KEGG drug D03896
Also called: Dornase alfa (genetical recombination) (JAN); Pulmozyme (TN)

Classification
* Anatomical Therapeutic Chemical (ATC) classification > R RESPIRATORY SYSTEM > R05 COUGH AND COLD PREPARATIONS > R05C EXPECTORANTS, EXCL. COMBINATIONS WITH COUGH SUPPRESSANTS > R05CB Mucolytics > R05CB13 Dornase alfa (desoxyribonuclease)
* USP drug classification > Respiratory Tract/Pulmonary Agents > Cystic Fibrosis Agents > Cystic Fibrosis Agents, Other > Dornase Alfa
* Therapeutic category of drugs in Japan > 2  Agents affecting individual organs > 22  Respiratory organ agents > 229  Miscellaneous > 2290  Miscellaneous
* New drug approvals in Japan [br08318.html] > Drugs with new active ingredients

Comment
* Recombinant human DNase
* Therapeutic category: 2290
* ATC code: R05CB13
* Product: D03896<JP/US>

Cross-references
* CAS: 143831-71-4
* PubChem: 17397980
* » Japanese version   » Back
